MNXR149273: R05677

Reaction: acetate (MNXM26) + puromycin (MNXM733828) = N-Acetylpuromycin (MNXM63580) + H2O (WATER)
Mass and charge balanced.

The same reaction in each source database:
- KEGG R05677: N-Acetylpuromycin + H2O <=> Puromycin + Acetate
- MetaCyc RXN-9453: N-acetylpuromycin + H2O => puromycin + acetate
- ModelSEED rxn03947 (R05677): H2O + N-Acetylpuromycin = Acetate + Puromycin
- ModelSEED rxn25582 (RXN-9453.e): H2O + N-Acetylpuromycin = Acetate + Puromycin
